# The Na+K+-ATPase Beta-Subunit Interacting NKAIN (NKAIN) Family (TC 8.A.118)

Transporter Classification Database family. Class 8: Accessory Factors Involved in Transport; subclass 8.A: Auxiliary transport proteins. 10 transport systems.

8.A.118.1.1  dNKAIN of 658 aas and 4 N-terminal TMSs. It Induces a small but significant sodium conductance when expressed in Xenopus oocytes (Gorokhova et al. 2007).
  Example: NKAIN of Drosophila melanogaster
  Protein: NKAIN (A6MHQ4) - Sodium/potassium-transporting ATPase subunit beta-1-interacting protein - Drosophila melanogaster (Fruit fly) - 2 TMS - Cell membrane / Multi-pass membrane protein

8.A.118.1.2  Na+/K+-transporting ATPase subunit beta-1-interacting protein 1, NKAIN1 or SERINC2 of 207 aas. NKAIN1-SERINC2 may harbor one or more causal variants for alcohol dependence which may contribute to the disease risk by way of neurotransmitter systems or metabolic pathways (Zuo et al. 2013).
  Example: NKAIN1 of Homo sapiens
  Protein: NKAIN1 (Q4KMZ8) - Sodium/potassium-transporting ATPase subunit beta-1-interacting protein 1 - Homo sapiens (Human) - 3 TMS - Cell membrane / Multi-pass membrane protein

8.A.118.1.3  NKAIN2 of 208 aas and 4 TMSs. 70% identical to NKAIN1.
  Example: NKAIN2 of Homo sapiens
  Protein: NKAIN2 (Q5VXU1) - Sodium/potassium-transporting ATPase subunit beta-1-interacting protein 2 - Homo sapiens (Human)

8.A.118.1.4  NKAIN3 of 197 aas and 4 or 5 putative TMSs.
  Example: NKAIN3 of Homo sapiens
  Protein: NKAIN3 (Q8N8D7) - Sodium/potassium-transporting ATPase subunit beta-1-interacting protein 3 - Homo sapiens (Human) - 4 TMS - Cell membrane / Multi-pass membrane protein

8.A.118.1.5  Sodium/potassium-transporting ATPase subunit beta-1-interacting protein 4, NKAIN4 of 208 aas and 5 TMSs in a 3 + 2 TMS arrangement. It regulates Na+ transport.
  Example: NKAIN4 of Homo sapiens
  Protein: NKAIN4 (Q8IVV8) - Sodium/potassium-transporting ATPase subunit beta-1-interacting protein 4 - Homo sapiens (Human) - 4 TMS - Cell membrane / Multi-pass membrane protein

8.A.118.1.6  Sodium/potassium-transporting ATPase subunit beta-1-interacting protein 3 of 559 aas and 4 or 5 N-terminal TMSs in a 3 + 1 or 2 TMS arrangement.
  Example: β1 subunit of Toxocara canis (dog roundworm)
  Protein: KHN73168 - KHN73168.1 Sodium/potassium-transporting ATPase subunit beta-1-interacting protein 3 - Toxocara canis - 3 TMS

8.A.118.1.7  Uncharacterized protein of 475 aas and 3 - 5 TMSs.
  Example: UP of Caenorhabditis elegans
  Protein: gldi-7 (Q9U369) - Uncharacterized protein - Caenorhabditis elegans - 3 TMS

8.A.118.1.8  Uncharacteerized protein of 539 aas and 1 - 3 putative N-terminal TMSs.
  Example: UP of Aedes aegypti (Yellowfever mosquito) (Culex aegypti)
  Protein: Q16KP6 - AAEL012916-PA - Aedes aegypti (Yellowfever mosquito) - 1 TMS

8.A.118.1.9  Uncharacterized protein of 349 aas and 1 TMS
  Example: UP of Ramazzottius varieornatus
  Protein: GAV02799.1 - hypothetical protein RvY_13321 - Ramazzottius varieornatus - 1 TMS

8.A.118.1.10  Uncharacterized protein of 286 aas and 4 - 5 TMSs in a 3 + 1 or 2 TMS arrangement.
  Example: UP of Amphimedon queenslandica
  Protein: XP_019853507.1 - PREDICTED: uncharacterized protein LOC109582890 - Amphimedon queenslandica - 4 TMS